Caption: Exogenous administration of Ang-(1–7) results in increased ACE activity , leading to increased levels of AngII, which bind to AT1R and activate the pressor arm of the RAS system. Furthermore, excess Ang-(1–7) can also be broken down to Ang-(3–7), a potent agonist of the AT4R , which has been shown to contribute to cardiovascular disease via the activation of the NF-κB (nuclear factor κB) pathway. Activation of the AT4R by AngIV, a metabolite of AngII may play a role . Finally, reduced renal excretion of angiotensin metabolites may also be contributing to the effects observed in the present study.
Paper: Angiotensin-(1–7) infusion is associated with increased blood pressure and adverse cardiac remodelling in rats with subtotal nephrectomy. Elena Velkoska, et al. Clin Sci (Lond). 2011 Apr 1;120(Pt 8):335-345. PMC3018845, F4
Pathway figure: Angiotensin-(1–7) infusion is associated with increased blood pressure and adverse cardiac remodelling in rats with subtotal nephrectomy
